Aromatic compound metabolism in Piper nigrum (Black pepper)

Class: Aromatic compound metabolism

Member: Piperic acid--CoA ligase, UniProt A0A6B9HER0, EC 6.2.1.-
  a carboxylate + ATP + CoA => an acyl-CoA + AMP + diphosphate [RHEA:24336] PMID:31837062
  (E,E)-piperate + ATP + CoA => (E,E)-piperoyl-CoA + AMP + diphosphate [RHEA:73571] PMID:31837062
  (E,E)-piperate + ATP + H(+) => (E,E)-piperoyl-AMP + diphosphate [RHEA:73575] PMID:31837062
  (E,E)-piperoyl-AMP + CoA => (E,E)-piperoyl-CoA + AMP + H(+) [RHEA:73579] PMID:31837062
  Cofactors: Mg(2+)
  Location: Peroxisome
  Function: Involved in the biosynthesis of aromatic piperamides natural products such as piperine (1-piperoyl-piperidine), the pungent principle contributing, together with several terpenoids, to the aromatic properties of black pepper fruits, and displaying numerous pharmacological activities such as antiproliferative, antitumor, antiangiogenesis, antioxidant, antidiabetic, antiobesity, cardioprotective, antimicrobial, antiaging, and immunomodulatory effects (PubMed:31837062). Acts as a carboxylate--CoA ligase that catalyzes exclusively the formation of piperoyl--CoA from piperic acid and CoA (PubMed:31837062). Can also use the synthetic substrate 5-phenylpentanoic acid to form the corresponding CoA ester (PubMed:31837062).
  Evidence for the pathway: experimental (PMID:31837062)
Member: NADPH--cytochrome P450 reductase, gene CPR, UniProt A0A7T9QPQ1, EC 1.6.2.4
  2 oxidized [cytochrome P450] + NADPH = 2 reduced [cytochrome P450] + NADP(+) + H(+) [RHEA:24040]
  Cofactors: FAD, FMN
  Location: Endoplasmic reticulum membrane; Single-pass membrane protein; Cytoplasmic side
  Evidence for the pathway: experimental (PMID:33435446)
Member: Piperic acid synthase CYP719A37, gene CYP719A37, UniProt A0A7T9QPT0, EC 1.14.19.-
  (E,E)-feruperate + reduced [NADPH--hemoprotein reductase] + O2 => (E,E)-piperate + oxidized [NADPH--hemoprotein reductase] + 2 H2O + H(+) [RHEA:73555] PMID:33435446
  Cofactors: heme
  Location: Membrane; Single-pass membrane protein. Endoplasmic reticulum membrane; Single-pass membrane protein
  Evidence for the pathway: experimental (PMID:33435446)
Member: Piperamide synthase, gene PAS, UniProt P0DO57, EC 2.3.1.-, 2.3.1.145
  piperidine + (E,E)-piperoyl-CoA => piperine + CoA + H(+) [RHEA:14561] PMID:33833371
  Location: Cytoplasm
  Evidence for the pathway: experimental (PMID:33833371)
Member: Piperine synthase, gene PS, UniProt P0DO56, EC 2.3.1.145
  piperidine + (E,E)-piperoyl-CoA => piperine + CoA + H(+) [RHEA:14561] PMID:33833371
  pyrrolidine + (E,E)-piperoyl-CoA => piperyline + CoA + H(+) [RHEA:73663] PMID:33833371
  (E,E)-piperoyl-CoA + 2-methylpropan-1-amine => (E,E)-piperlonguminine + CoA + H(+) [RHEA:73667] PMID:33833371
  Location: Cytoplasm
  Evidence for the pathway: experimental (PMID:33833371)
